Organism: Homo sapiens
Source: miRTarBase
Content: experimentally tested microRNA to target interactions; genes are those of the organism named

Weak evidence from HITS-CLIP, PMID 19536157 (3):
- C10orf105 (chromosome 10 open reading frame 105)
- MTF1 (metal regulatory transcription factor 1)
- VSNL1 (visinin like 1)

Weak evidence from HITS-CLIP, PMID 23824327 (6):
ULBP3, DYRK4, TNFAIP3, ADH5, SV2C, TP53INP1

Weak evidence from PAR-CLIP, PMID 20371350 (3):
- GRPEL2 (GrpE like 2, mitochondrial)
- SLC31A1 (solute carrier family 31 member 1)
- USP45 (ubiquitin specific peptidase 45)

Weak evidence from PAR-CLIP, PMID 21572407 (6):
- TJAP1 (tight junction associated protein 1)
- IREB2 (iron responsive element binding protein 2)
- H3-5 (H3.5 histone)
- REEP3 (receptor accessory protein 3)
- CBX4 (chromobox 4)
- BEND4 (BEN domain containing 4)

Weak evidence from PAR-CLIP, PMID 22012620 (2):
CECR2 ZNF566

Weak evidence from PAR-CLIP, PMID 22100165 (3):
- FOXO1 (forkhead box O1)
- KDM5A (lysine demethylase 5A)
- TMEM245 (transmembrane protein 245)

Weak evidence from PAR-CLIP, PMID 23446348 (5):
CDC5L, H3-3B, MRPL51, MSANTD4, SRSF4

Weak evidence from PAR-CLIP, PMID 23592263 (2):
- EIF4G2 (eukaryotic translation initiation factor 4 gamma 2)
- TERF2IP (TERF2 interacting protein)

Weak evidence from PAR-CLIP, PMID 24398324 (1):
NRAS

Weak evidence from PAR-CLIP, PMID 26701625 (3):
ACTG1 SPSB1 ACACA

Weak evidence from PAR-CLIP, PMID 27292025 (3):
- AMD1 (adenosylmethionine decarboxylase 1)
- CALM1 (calmodulin 1)
- GDPGP1 (GDP-D-glucose phosphorylase 1)

microRNA: hsa-miR-520g-5p
